Model for CDK5RAP2 integration in Hippo signaling
CDK5RAP2 interaction with components of the Hippo signaling pathway may play a role in primary microcephaly. Salil K. Sukumaran, et al. Mol Genet Genomics. 2017;292(2):365-383. PMC5357305, F8

Model for CDK5RAP2 integration in Hippo signaling. Left overview of the Hippo signaling pathway. Right CDK5RAP2 interaction with MST1 and its impact. Green color for P residue indicates phosphorylation (color figure online)
